MNXR113341: CTP:1,2-diacyl-sn-glycerol 3-phosphotransferase

Reaction: CDP + Phosphatidate = CTP + H(+) + 1,2-Diacyl-sn-glycerol
Mass and charge balanced.
EC numbers: 2.7.1.174 (diacylglycerol kinase (CTP))

The same reaction in each source database:
- KEGG R09944 (CTP:1,2-diacyl-sn-glycerol 3-phosphotransferase): CTP + 1,2-Diacyl-sn-glycerol <=> CDP + Phosphatidate
